A lipid-related gene of Arabidopsis thaliana (LIPID MAPS Proteome Database).

Summary: Encodes a calcium-binding protein annexin (AnnAt5).
Induction: Up-regulated by cold, heat shock, dehydration and salt stresses. {ECO:0000269 PubMed:16531057}.
Similarity: Belongs to the annexin (TC 1.A.31.1) family. {ECO:0000305}.
Similarity: Contains 4 annexin repeats. {ECO:0000305}.
Tissue Specificity: Expressed mainly in roots and flowers. Lower in stems and leaves. {ECO:0000269 PubMed:11457958}.
GO function: calcium ion binding (IEA); calcium-dependent phospholipid binding (IEA)
GO process: response to cold (IEP); response to heat (IEP); response to red or far red light (IEP); response to salt stress (IEP); response to water deprivation (IEP)
Domains: Annexin; Annexin repeat, conserved site; Annexin_repeat

This is ANN5, annexin D5 (Arabidopsis thaliana).